atrochrysone-2-carbonyl-[acyl-carrier protein] hydrolase
KEGG reaction R13621

## Equation
(3R)-Atrochrysone-2-carbonyl-[acyl-carrier protein] + H2O <=> (3R)-Atrochrysone-2-carboxylate + Acyl-carrier protein

## Enzymes
atrochrysone-2-carbonyl-[acyl-carrier protein] thioesterase (EC 3.1.2.34)
